# Rho-type GTPase-activating protein 2 (RGA2, YDR379W, UniProt Q06407)

Organism: Saccharomyces cerevisiae S288C
General function: small GTPase mediated signal transduction
Specific function: GTPase-activating protein (GAP) for CDC42 and/or RHO1.

## Pathways
Stress-activated signalling pathways: pheromone stress test 1 (PW012843)

## Gene Ontology
Function: regulation of GTPase activity; zinc ion binding; small GTPase mediated signal transduction; septin ring organization; GTPase activator activity; cellular bud neck split septin rings